5'-Phosphomonoester
KEGG compound C01016

## Properties
* Formula: C5H10O7PR

## Cross-references
* PubChem: 4261
